# TADA2B (transcriptional adaptor 2B)

Organism: Homo sapiens
Source: CollecTRI2
Regulator class: DNA-binding transcription factor
Content: signed links from curated resources and from text mining of abstracts (ExTRI2); counts in brackets are statements of an increase or a decrease

Activated targets (1):
- KAT2A (lysine acetyltransferase 2A): ExTRI2; PMID 26468280, 18936164
